DNA-binding transcriptional repressor (lacI, UniProt A0A0D6JYC8)

Organism: not recorded

Reactions it takes part in
α-Lactose + DNA-binding transcriptional repressor => Blocked DNA-binding transcriptional repressor
DNA-binding transcriptional repressor => DNA-binding transcriptional repressor
DNA-binding transcriptional repressor => DNA-binding transcriptional repressor + operator

Regulation
DNA-binding transcriptional repressor inhibits (-) Promoter